# lilli, lilliputian (Drosophila melanogaster)

Lipid-related gene in the LIPID MAPS Proteome Database (LMP008808). Gene ID 33496. UniProt Q9VQI9.

Synonyms: 154454_at; 189Y; AFF4; BcDNA:GM02019; BEST:GH09955; CG8817; dAFF4; Dmel\CG8817; l(2)00632; l(2)23Cc; l(2)K00632; l(2)k07920; l(2)K07920; l(2)k16124; Lilli; S(ls)4; SS2-1; Su(Raf)2a; Su(Raf)2A; SY2-1
Map Location: 23C1-23C3
GO function: DNA binding (IEA)
Domains: AT_hook_DNA-bd_motif; TF_AF4/FMR2